MoCo (trioxyo) (cpd32334) in ModelSEED biochemistry

formula C10H10MoN5O9PS2, charge -3, mass 535.251; SMILES Nc1nc2c(c(=O)[nH]1)N[C@H]1C3=C([S][Mo](=[O])(=[O])([O-])[S]3)[C@@H](COP(=O)([O-])[O-])O[C@H]1N2; InChIKey RTRKDYVUOLHIEY-BKZHXLINSA-J

Synonyms: MoO3-Mo-MPT; MoO3(OH)Dtpp-mP; MoO3-molybdopterin cofactor; molybdenum cofactor (trioxyo); {[(5aR,8R,9aR)-2-amino-4-oxo-6,7-di(sulfanyl-kappaS)-1,5,5a,8,9a,10-hexahydro-4H-pyrano[3,2-g]pteridin-8-yl]methyl dihydrogenato(2-) phosphate}(trioxo)molybdate

MetaCyc CPD-15870

Formed in:
- Molybdate + Adenylated molybdopterin + Acceptor <=> AMP + RH + MoCo (trioxyo) (rxn59283)
Consumed in:
- CTP + H+ + MoCo (trioxyo) <=> PPi + cytidylyl molybdenum cofactor (trioxo) (rxn60170)
- L-Cysteine + Donor-H2 + MoCo (trioxyo) <=> H2O + L-Alanine + Acceptor + molybdenum cofactor (xanthine dehydrogenase) (rxn60587)